Organism: Mycoplasmoides genitalium (strain ATCC 33530 / DSM 19775 / NCTC 10195 / G37) (Mycoplasma genitalium)

Member: Phosphatidylglycerol--prolipoprotein diacylglyceryl transferase, gene lgt (MG086), UniProt P47332, EC 2.5.1.145
  L-cysteinyl-[prolipoprotein] + a 1,2-diacyl-sn-glycero-3-phospho-(1'-sn-glycerol) = an S-1,2-diacyl-sn-glyceryl-L-cysteinyl-[prolipoprotein] + sn-glycerol 1-phosphate + H(+) [RHEA:56712]
  Location: Cell membrane; Multi-pass membrane protein
  Function: Catalyzes the transfer of the diacylglyceryl group from phosphatidylglycerol to the sulfhydryl group of the N-terminal cysteine of a prolipoprotein, the first step in the formation of mature lipoproteins.
  Evidence for the pathway: by sequence model

Pathway: lipoprotein biosynthesis (diacylglyceryl transfer) (protein modification) in Mycoplasmoides genitalium (strain ATCC 33530 / DSM 19775 / NCTC 10195 / G37) (Mycoplasma genitalium).
